Regulated entity: SMARCD1
Type: protein
Organism: Homo sapiens
Identifier: Q96GM5
Protein name: SWI/SNF-related matrix-associated actin-dependent regulator of chromatin subfamily D member 1

Curated causal relations that act on it:
- CHFR (E3 ubiquitin-protein ligase CHFR) destabilizes SMARCD1 by polyubiquitination.
  Evidence (PMID 22285184; Chlorocebus aethiops, COS-7 cell): Here we report that CHFR interacts with BRG1, SNF5, and BAF60a of the SWI/SNF-like BAF complex and ubiquitinates them to target for degradation through a proteasome-mediated pathway, and that SRG3/mBAF155 stabilizes these components by blocking their interaction with CHFR. These results suggest that CHFR enhances the degradation of the components of the SWI/SNF-like BAF complex by inducing their poly-ubiquitination.